Pathway figure: ZBTB20 regulates WNT/CTNNB1 signalling pathway by suppressing PPARG during hepatocellular carcinoma tumourigenesis
Paper: ZBTB20 regulates WNT/CTNNB1 signalling pathway by suppressing PPARG during hepatocellular carcinoma tumourigenesis. Jeffrey C. To, et al. JHEP Rep. 2021 Apr;3(2):100223. PMC7873381, GA1
Candidate Homo sapiens genes, from OCR of the figure and alias matching: APC, CSNK1A1, GSK3B, AXIN1, CTNNB1, ZBTB20, PPARG, NDUFA13

Caption: Figure.
